Pathway: tRNA-queuosine biosynthesis
Organism: Lysinibacillus sphaericus (strain C3-41)

Class: tRNA modification

Member: S-adenosylmethionine:tRNA ribosyltransferase-isomerase, gene queA (Bsph_3934), UniProt B1HVA2, EC 2.4.99.17
  7-aminomethyl-7-carbaguanosine(34) in tRNA + S-adenosyl-L-methionine = epoxyqueuosine(34) in tRNA + adenine + L-methionine + 2 H(+) [RHEA:32155]
  Location: Cytoplasm
  Function: Transfers and isomerizes the ribose moiety from AdoMet to the 7-aminomethyl group of 7-deazaguanine (preQ1-tRNA) to give epoxyqueuosine (oQ-tRNA).
  Evidence for the pathway: by sequence model
Member: Queuine tRNA-ribosyltransferase, gene tgt (Bsph_3933), UniProt B1HVA1, EC 2.4.2.29
  7-aminomethyl-7-carbaguanine + guanosine(34) in tRNA = 7-aminomethyl-7-carbaguanosine(34) in tRNA + guanine [RHEA:24104]
  Cofactors: Zn(2+)
  Evidence for the pathway: by sequence model
